Relations of Homo sapiens DTX2 in INOH, through Pathway Commons
Pathway Commons derived these pairs by rule from the database's reactions. Any PMIDs belong to those reactions, and may not test the pair. Where INOH names a whole class, such as kinases, every member is listed, tested or not.

DTX2 is in a complex with NOTCH1; NOTCH2; NOTCH3; NOTCH4.